Organism: Oryza sativa

Steps (the source gives no order; links and order are inferred where one step's product is used by another):

1. geranyl-PP+H2O->(-)-alpha-terpineol+diphosphate (plastid)
Geranyl-PP is converted into (-)-alpha-terpineol by enzymatic activity of an unknown gene product.
Reaction: GPP + H2O -> (-)-alpha-terpineol + PPi
Takes place in: plastid stroma
Where:
  GPP = geranyl diphosphate
  (-)-alpha-terpineol = (S)-(-)-alpha-terpineol
Next: step 2

2. (-)-alpha-terpineol->1,8-cineole
Reaction: (-)-alpha-terpineol -> 1,8-cineole
Takes place in: plastid stroma

3. geranyl-PP->(-)-alpha-pinene+diphosphate (plastid)
Geranyl-PP is converted into (-)-alpha-pinene by enzymatic activity of an unknown gene product.
Reaction: GPP -> (-)-alpha-pinene + PPi
Takes place in: plastid stroma

4. Myrcene synthase (plastid)
Geranyl-PP is converted into beta-myrcene by enzymatic activity of an unknown gene product.
Reaction: GPP -> beta-myrcene + PPi
Takes place in: plastid stroma

5. geranyl-PP->(E)-beta-ocimene+diphosphate (plastid)
Geranyl-PP is converted into (E)-beta-ocimene by enzymatic activity of an unknown gene product.
Reaction: GPP -> (E)-beta-ocimene + PPi
Takes place in: plastid stroma

6. (-)-(4S)-limonene synthase (plastid)
Geranyl-PP is converted into (-)-limonene by enzymatic activity of (4S)-limonene synthase.
Reaction: GPP -> (-)-limonene + PPi
Takes place in: plastid stroma
Enzyme or catalyst: (4S)-limonene synthase, (4S)-limonene synthase activity (EC 4.2.3.16)
Where:
  (-)-limonene = (4S)-limonene
  (4S)-limonene synthase = any of exostosin family protein (LOC_OS01G01780.1) (Os01g0107700), exostosin family protein (LOC_OS01G45350.1) (OsI_03019)

7. geranyl-PP->terpinolene+diphosphate (plastid)
Geranyl-PP is converted into terpinolene by enzymatic activity of an unknown gene product.
Reaction: GPP -> terpinolene + PPi
Takes place in: plastid stroma

8. geranyl-PP->(-)-beta-pinene+diphosphate (plastid)
Geranyl-PP is converted into (-)-beta-pinene by enzymatic activity of an unknown gene product.
Reaction: GPP -> (-)-beta-pinene + PPi
Takes place in: plastid stroma

9. geranyl-PP->sabinene+diphosphate (plastid)
Geranyl-PP is converted into sabinene by enzymatic activity of an unknown gene product.
Reaction: GPP -> sabinene + PPi
Takes place in: plastid stroma

10. geranyl-PP->(Z)-beta-ocimene+diphosphate (plastid)
Geranyl-PP is converted into (Z)-beta-ocimene by enzymatic activity of an unknown gene product.
Reaction: GPP -> (Z)-beta-ocimene + PPi
Takes place in: plastid stroma

Members (1): Os01g0107700
Oryza sativa Indica Group genes: OsI_03019

Name of the pathway: Monoterpene biosynthesis
Plant Reactome R-OSA-1119274; GO: monoterpene biosynthetic process (GO:0043693)

Part of: Secondary metabolism

monoterpene biosynthesis
Developed by Gramene.org